MNXR161521: Phospholipid: diacylglycerol acyltransferase (18:2(9Z,12Z)/20:5(5Z,8Z,11Z,14Z,17Z)/20:4(5Z,8Z,11Z,14Z))

Reaction: 1,2-Diacyl-sn-glycerol(18:2(9Z,12Z)/20:5(5Z,8Z,11Z,14Z,17Z)) (MNXM1091559) + Phosphatidylcholine(18:1(9Z)/20:4(5Z,8Z,11Z,14Z)) (MNXM1093772) = 1-18:1(9Z)-2-lysophosphatidylcholine (MNXM1091652) + Triacylglycerol (18:2(9Z,12Z)/20:5(5Z,8Z,11Z,14Z,17Z)/20:4(5Z,8Z,11Z,14Z)) (MNXM1094225)
Not balanced or not checked.
Compounds:
- 1,2-Diacyl-sn-glycerol(18:2(9Z,12Z)/20:5(5Z,8Z,11Z,14Z,17Z)) (MNXM1091559; biggM:12dgr182n6205n3)
- Phosphatidylcholine(18:1(9Z)/20:4(5Z,8Z,11Z,14Z)) (MNXM1093772; biggM:pc1819Z204n6)
- 1-18:1(9Z)-2-lysophosphatidylcholine (MNXM1091652; biggM:1agpc181)
- Triacylglycerol (18:2(9Z,12Z)/20:5(5Z,8Z,11Z,14Z,17Z)/20:4(5Z,8Z,11Z,14Z)) (MNXM1094225; biggM:tag182n6205n3204n6)

The same reaction in each source database:
- BiGG PLDAGAT_LNA_EPA_ARA_PC_6_c (Phospholipid: diacylglycerol acyltransferase (18:2(9Z,12Z)/20:5(5Z,8Z,11Z,14Z,17Z)/20:4(5Z,8Z,11Z,14Z))): 1-18:1(9Z)-2-lysophosphatidylcholine + Triacylglycerol (18:2(9Z,12Z)/20:5(5Z,8Z,11Z,14Z,17Z)/20:4(5Z,8Z,11Z,14Z)) = Phosphatidylcholine(18:1(9Z)/20:4(5Z,8Z,11Z,14Z)) + 1,2-Diacyl-sn-glycerol(18:2(9Z,12Z)/20:5(5Z,8Z,11Z,14Z,17Z))
